Reaction: a 1H-pyrrole-2-carbonyl-[peptidyl-carrier protein] + 2 FADH2 + 6 H(+) + 2 O2 + 2 chloride = 4,5-dichloro-1H-pyrrole-2-carbonyl-[peptidyl-carrier protein] + 2 FAD + 4 H2O
Mass and charge balanced.

The same reaction in each source database:
- MetaCyc: a 1H-pyrrole-2-carbonyl-[peptidyl-carrier protein] + 2 chloride + 2 dioxygen + 2 FADH2 => 4,5-dichloro-1H-pyrrole-2-carbonyl-[peptidyl-carrier protein] + 4 H2O + 2 FAD

Names: 1H-pyrrole-2-carbonyl-[peptidyl-carrier protein] chlorinase
EC numbers: 1.14.19.56 (1H-pyrrole-2-carbonyl-[peptidyl-carrier protein] chlorinase)
Source identifiers: MetaCyc RXN-22088
MetaNetX MNXR193648
